A mathematical model
Converted automatically from a diagram. The converter did not recognize some arrows, so a reaction below may stand for an inhibition or another kind of link.

Compartments: comp_0 (size 1); default (size 1)

Species
- CD86: symbol species_0; in default; initial 0; UniProt P42081 CD86
- cdc24: symbol species_1; in comp_0; initial 0
- IL2RA [default]: symbol species_2; initial 0; hgnc IL2RA
- STAT5A [default]: symbol species_3; initial 0; Ensembl ENSG00000126561
- STAT5A [default]: symbol species_4; initial 0; Ensembl ENSG00000126561
- be433: symbol species_5; in default; initial 0
- IL2: symbol species_6; in default; initial 0; hgnc IL2
- FOXP3 [comp_0]: symbol species_7; initial 0; Ensembl ENSG00000049768
- STAT3: symbol species_8; in comp_0; initial 0; hgnc STAT3
- TCR: symbol species_9; in default; initial 0
- CD28: symbol species_10; in default; initial 0; UniProt P10747 CD28
- MHC-II beta: symbol species_11; in default; initial 0; pfam PF00969
- FOXP3 [default]: symbol species_12; initial 0; UniProt B7ZLG1
- species_13 [default]: initial 0
- IL2RG [default]: symbol species_14; initial 0; hgnc IL2RG
- IL2RG [default]: symbol species_15; initial 0; hgnc IL2RG
- MHC-II alpha
: symbol species_16; in comp_0; initial 0
- a9407: symbol species_17; in default; initial 0
- ef23b: symbol species_18; in default; initial 0
- species_19 [comp_0]: initial 0. Activated T-cel Type your comment here
- IL6: symbol species_20; in default; initial 0; hgnc IL6
- IL6R [default]: symbol species_21; initial 0; hgnc IL6R
- ef5a5: symbol species_22; in comp_0; initial 0
- IL6ST [default]: symbol species_23; initial 0; hgnc IL6ST
- IL6ST [default]: symbol species_24; initial 0; hgnc IL6ST
- IL7R: symbol species_25; in default; initial 0; hgnc IL7R
- STAT5B [default]: symbol species_26; initial 0; Ensembl ENSG00000173757
- a47fe: symbol species_27; in comp_0; initial 0
- IL2RB [default]: symbol species_28; initial 0; hgnc IL2RB
- c84bb: symbol species_29; in default; initial 0
- IL2RA [default]: symbol species_30; initial 0; hgnc IL2RA
- CD80: symbol species_31; in default; initial 0; UniProt P33681 CD80
- STAT5B [default]: symbol species_32; initial 0; Ensembl ENSG00000173757
- IL2RB [default]: symbol species_33; initial 0; hgnc IL2RB
- IL6R [default]: symbol species_34; initial 0; hgnc IL6R

Reactions
1. eccdd: IL2 => c84bb
2. idc22862d8: ef5a5 => FOXP3 [comp_0]
3. id461fe58b (biochemical reaction): FOXP3 [comp_0] => FOXP3 [default]
   stimulators: c84bb, FOXP3 [default]
   PMID 26215792, PMID 29456534
4. idd4eefb73: IL6 => be433
5. a8c31: FOXP3 [default] => IL7R
6. idb738b41a: a9407 => STAT3
   PMID 16648838
7. id3993d70a: cdc24 => FOXP3 [comp_0]
8. idc7d8f3d8 (biochemical reaction): species_13 [default] => species_19 [comp_0]
9. id56e81fc9: a47fe => CD28
   PMID 15467723
10. ide1e26178: STAT3 => ef5a5
11. idc250f3e4: MHC-II alpha
 => TCR
12. id918fca0c: FOXP3 [default] => IL2
13. idbc8579b5 (biochemical reaction): species_13 [default] => species_19 [comp_0]
14. id1781a60: be433 => STAT3
15. id68d6bd5c: FOXP3 [default] => IL7R
16. ae481 (biochemical reaction): FOXP3 [comp_0] => FOXP3 [default]
   stimulators: ef23b, FOXP3 [default]
   PMID 30076771, PMID 26215792, PMID 29456534
17. id60c4d9a9: FOXP3 [default] => IL2
   PMID 26215792, PMID 12522256
18. idcf33c6dd: STAT3 => cdc24
19. ff5b9: IL2 => ef23b
20. id398ebba5: IL6 => a9407

This is WP5063 (SBML model, repository wikipathways/SARS-CoV-2-WikiPathways).



FOXP3 in Covid-19 FOXP3 in Covid-19 FOXP3 in Covid-19
FOXP3 in Covid-19 FOXP3 in Covid-19 FOXP3 in Covid-19 FOXP3 in Covid-19
[STIMULATION:id3993d70a] Invalid interaction type. [STIMULATION:idc22862d8] Invalid interaction type. [TRANSCRIPTION_TRANSLATION:ae481] Invalid interaction type. [STIMULATION:idb738b41a] Invalid interaction type. [TRANSCRIPTION_TRANSLATION:id461fe58b] Invalid interaction type. [STIMULATION:id1781a60] Invalid interaction type. [:ab5a2] Rotation of objects is not supported. Rotation=4.729628651579219 [:ce1f7] Rotation of objects is not supported. Rotation=1.5968237844093418 [:ae22e] Rotation of objects is not supported. Rotation=4.729628651579219 [:b8ce3] Rotation of objects is not supported. Rotation=1.5968237844093418 [:f34a7] Rotation of objects is not supported. Rotation=4.729628651579219 [:b47b4] Rotation of objects is not supported. Rotation=1.5968237844093418 [:c88aa] Shape can not be part of reaction. Tranforming to Unknown [:a7ac6] Rotation of objects is not supported. Rotation=4.729628651579219 [:f3e4b] Shape can not be part of reaction. Tranforming to Unknown [:a66ce] Shape can not be part of reaction. Tranforming to Unknown [:fd8ca] Rotation of objects is not supported. Rotation=1.5968237844093418 [:b33c0] Rotation of objects is not supported. Rotation=4.729628651579219 [:ee6a5] Rotation of objects is not supported. Rotation=1.5968237844093418 [:bc66f] Rotation of objects is not supported. Rotation=4.729628651579219 [:afa12] Rotation of objects is not supported. Rotation=1.5968237844093418 [:df1bb] Rotation of objects is not supported. Rotation=4.729628651579219 [:d4215] Rotation of objects is not supported. Rotation=1.5968237844093418 [HeterodimerAssociationReaction:ff5b9] Reaction should contain at least 2 reactants. GraphId: ff5b9 [HeterodimerAssociationReaction:id398ebba5] Reaction should contain at least 2 reactants. GraphId: id398ebba5 [HeterodimerAssociationReaction:idc250f3e4] Reaction should contain at least 2 reactants. GraphId: idc250f3e4 [HeterodimerAssociationReaction:idd4eefb73] Reaction should contain at least 2 reactants. GraphId: idd4eefb73 [HeterodimerAssociationReaction:id56e81fc9] Reaction should contain at least 2 reactants. GraphId: id56e81fc9 [HeterodimerAssociationReaction:eccdd] Reaction should contain at least 2 reactants. GraphId: eccdd [Complex:ef037] Empty element is invalid [Complex:da119] Empty element is invalid [Complex:e9f74] Empty element is invalid [Complex:c0eff] Empty element is invalid [Complex:da573] Empty element is invalid [Complex:a7150] Empty element is invalid [Complex:c90f3] Empty element is invalid